Nicotinate and nicotinamide metabolism in Corynebacterium striatum
Subsystem of iCstr1115FB23 (BioModels MODEL2304270002), a genome-scale metabolic model of Corynebacterium striatum. It holds 15 reactions and 15 genes.

1. L-aspartate oxidase (ASPO6), EC 1.4.3.16
   L-Aspartate + O2 => Hydrogen peroxide + Iminoaspartate  (default)
   Genes: I6I72_RS02880

2. Quinolinate synthase (QULNS), EC 2.5.1.72
   Dihydroxyacetone phosphate + Iminoaspartate => 2 H2O + Phosphate + Quinolinate + H+  (default)
   Genes: nadA

3. Nicotinate-nucleotide diphosphorylase (carboxylating) (NNDPR), EC 2.4.2.19
   2 H+ + 5-Phospho-alpha-D-ribose 1-diphosphate + Quinolinate => CO2 + Nicotinate D-ribonucleotide + Diphosphate  (default)
   Genes: nadC

4. Nicotinate-nucleotide adenylyltransferase (NNATr), EC 2.7.7.1, 2.7.7.18
   ATP + H+ + Nicotinate D-ribonucleotide <=> Deamino-NAD+ + Diphosphate  (default)
   Genes: nadD

5. Deamino-NAD+ nucleotidohydrolase (DNADDP), EC 3.6.1.22, 3.6.1.9
   Deamino-NAD+ + H2O => AMP + 2 H+ + Nicotinate D-ribonucleotide  (default)
   Genes: I6I72_RS03300

6. NAD synthase (nh3) (NADS1), EC 6.3.1.5, 6.3.5.1
   ATP + Deamino-NAD+ + Ammonium => AMP + H+ + NAD+ + Diphosphate  (default)
   Genes: nadE

7. NAD diphosphatase (NADDP), EC 3.6.1.22, 3.6.1.9
   H2O + NAD+ => AMP + 2 H+ + NMN  (default)
   Genes: ligA or I6I72_RS03300

8. Nicotinamide-nucleotide adenylyltransferase (NMNAT), EC 2.7.7.1, 2.7.7.18
   ATP + H+ + NMN => NAD+ + Diphosphate  (default)
   Genes: nadD

9. Nicotinamide-nucleotide amidase (NMNDA), EC 3.5.1.42
   H2O + NMN => Ammonium + Nicotinate D-ribonucleotide  (default)
   Genes: I6I72_RS12440

10. NAD kinase (NADK), EC 2.7.1.23
   ATP + NAD+ => ADP + H+ + NADP+  (default)
   Genes: I6I72_RS13525

11. NAD nucleosidase (NADN), EC 3.2.2.5, 3.2.2.6, 3.5.1.-
   H2O + NAD+ => ADPribose + H+ + Nicotinamide  (default)

12. Nicotinamidase (NNAM), EC 3.5.1.19
   H2O + Nicotinamide => Nicotinate + Ammonium  (default)
   Genes: I6I72_RS10045

13. Nucleotide phosphatase (NP1), EC 2.4.2.1
   H+ + Nicotinate + Alpha-D-Ribose 1-phosphate => Nicotinate D-ribonucleoside + Phosphate  (default)

14. Succinate-semialdehyde dehydrogenase (NAD) (SSALx), EC 1.2.1.16, 1.2.1.24
   H2O + NAD+ + Succinic semialdehyde => 2 H+ + NADH + Succinate  (default)
   Genes: I6I72_RS07470 or I6I72_RS02055 or I6I72_RS03570 or I6I72_RS03580

15. Succinate-semialdehyde dehydrogenase (NADP) (SSALy), EC 1.2.1.16, 1.2.1.79
   H2O + NADP+ + Succinic semialdehyde => 2 H+ + NADPH + Succinate  (default)
   Genes: I6I72_RS07470 or I6I72_RS02055 or I6I72_RS03570 or I6I72_RS03580 or I6I72_RS06445

Genes: I6I72_RS02880, I6I72_RS03300, ligA, I6I72_RS13525, nadE, nadD, I6I72_RS12440, I6I72_RS10045, nadC, nadA, I6I72_RS07470, I6I72_RS02055, I6I72_RS03570, I6I72_RS03580, I6I72_RS06445